Fructooligosaccharides (cpd27092) in ModelSEED biochemistry

Synonyms: a fructooligosaccharide; oligofructan; oligofructose

MetaCyc Fructooligosaccharides

Formed in:
- H2O + Levan <=> Fructooligosaccharides (rxn17982, EC 3.2.1.65)
- Inulin <=> D-Fructose + Fructooligosaccharides (rxn17984, EC 3.2.1.7)
- H2O + Inulin <=> D-Fructose + Fructooligosaccharides (rxn44910, EC 3.2.1.7)